Automatic matches of the figure's words to Homo sapiens gene names (unchecked): MYC, GPI, GP2, GDA, FH, GAPDH, CS, FASN, ACLY, GLS, SLC1A5

Caption: During glycolysis, glucose is converted into pyruvate in a sequential enzymatic reaction. Pyruvate can shuttle to the mitochondria and inter into the TCA cycle for energy generation and/or biomass synthesis or alternatively converted into lactate by LDHA and secreted from cells. Many glycolytic enzymes are highly dysregulated (red in color) in several ways;, p53 and HIF-1α/MYC negatively and positively regulate expression of key glycolytic enzymes in cancer cells. Tumor cells display altered expression in some of the TCA cycle-related enzymes due to genetic mutations/alterations (red asterisk). Gluconeogenesis pathway generates glucose via antagonizing glycolysis. It has enzymatic overlap with glycolysis and utilizes seven out of ten enzymes of glycolysis along with three unique. Glutamine can also generate energy through the TCA cycle after converting into α-Ketoglutarate by enzymes glutaminase (GLS) and glutamate dehydrogenase (GDH). Citrate from the TCA cycle can be secreted out into the cytoplasm and utilized in fatty acid synthesis.
Paper: DYSREGULATION OF METABOLIC ENZYMES IN TUMOR AND STROMAL CELLS: ROLE IN ONCOGENESIS AND THERAPEUTIC OPPORTUNITIES. Mohammad Aslam Khan, et al. Cancer Lett. ;473:176-185. PMC7067140, Figure 1:
Pathway figure: DYSREGULATION OF METABOLIC ENZYMES IN TUMOR AND STROMAL CELLS: ROLE IN ONCOGENESIS AND THERAPEUTIC OPPORTUNITIES
